Pathway: NAD(+) biosynthesis
Organism: Geobacillus thermodenitrificans (strain NG80-2)

Class: Cofactor biosynthesis

Sub-pathway: deamido-NAD(+) from nicotinate D-ribonucleotide
Step 1 of 1: Probable nicotinate-nucleotide adenylyltransferase, gene nadD (GTNG_2458), UniProt A4IR49, EC 2.7.7.18
  nicotinate beta-D-ribonucleotide + ATP + H(+) = deamido-NAD(+) + diphosphate [RHEA:22860]
  Evidence for the pathway: by sequence model

Sub-pathway: quinolinate from L-kynurenine
Step 2 of 3: Kynureninase, gene kynU (GTNG_3166), UniProt A4IT57, EC 3.7.1.3
  L-kynurenine + H2O = anthranilate + L-alanine + H(+) [RHEA:16813]
  3-hydroxy-L-kynurenine + H2O = 3-hydroxyanthranilate + L-alanine + H(+) [RHEA:25143]
  Cofactors: pyridoxal 5'-phosphate
  Function: Catalyzes the cleavage of L-kynurenine (L-Kyn) and L-3-hydroxykynurenine (L-3OHKyn) into anthranilic acid (AA) and 3-hydroxyanthranilic acid (3-OHAA), respectively.
  Evidence for the pathway: by sequence model

Sub-pathway: quinolinate from iminoaspartate
Step 1 of 1: Quinolinate synthase, gene nadA (GTNG_2529), UniProt A4IRC0, EC 2.5.1.72
  iminosuccinate + dihydroxyacetone phosphate => quinolinate + phosphate + 2 H2O + H(+) [RHEA:25888]
  Cofactors: [4Fe-4S] cluster
  Location: Cytoplasm
  Function: Catalyzes the condensation of iminoaspartate with dihydroxyacetone phosphate to form quinolinate.
  Evidence for the pathway: by sequence model
